Relations of Homo sapiens carboxylic acid anion in HumanCyc, through Pathway Commons
The pairs below are inferred automatically from reactions and complexes. Any citations are for those, not for the pair itself.

carboxylic acid anion is produced from 1-O-acyl-sn-glycero-3-phosphocholine(1+); N-acyl-L-aspartate(2-); a 1-phosphatidyl-1D-myo-inositol; acceptor; acyl monophosphate; acylcholine; aldehyde; carboxylic ester; nitrile.